# References for The Transmembrane Protease Serine 3 (TMPRSS3) Family (TC 8.A.131)

Alef, T., S. Torres, I. Hausser, D. Metze, U. Türsen, G.G. Lestringant, and H.C. Hennies. (2009). Ichthyosis, follicular atrophoderma, and hypotrichosis caused by mutations in ST14 is associated with impaired profilaggrin processing. J Invest Dermatol 129: 862-869.
Alves da Silva, J.A., K.C. Oliveira, and M.A. Camillo. (2011). Gyroxin increases blood-brain barrier permeability to Evans blue dye in mice. Toxicon 57: 162-167.
Boldrini-França, J., E.L. Pinheiro-Junior, S. Peigneur, M.B. Pucca, F.A. Cerni, R.J. Borges, T.R. Costa, S.E.I. Carone, M.R.M. Fontes, S.V. Sampaio, E.C. Arantes, and J. Tytgat. (2020). Beyond hemostasis: a snake venom serine protease with potassium channel blocking and potential antitumor activities. Sci Rep 10: 4476.
Brunati, M., S. Perucca, L. Han, A. Cattaneo, F. Consolato, A. Andolfo, C. Schaeffer, E. Olinger, J. Peng, S. Santambrogio, R. Perrier, S. Li, M. Bokhove, A. Bachi, E. Hummler, O. Devuyst, Q. Wu, L. Jovine, and L. Rampoldi. (2015). The serine protease hepsin mediates urinary secretion and polymerisation of Zona Pellucida domain protein uromodulin. Elife 4: e08887.
Camillo, M.A., P.C. Arruda Paes, L.R. Troncone, and J.R. Rogero. (2001). Gyroxin fails to modify in vitro release of labelled dopamine and acetylcholine from rat and mouse striatal tissue. Toxicon 39: 843-853.
Chen, Y., W.C. Huang, C.S. Yang, F.J. Cheng, Y.F. Chiu, H.F. Chen, T.K. Huynh, C.F. Huang, C.H. Chen, H.C. Wang, and M.C. Hung. (2021). Screening strategy of TMPRSS2 inhibitors by FRET-based enzymatic activity for TMPRSS2-based cancer and COVID-19 treatment. Am J Cancer Res 11: 827-836.
Cui, Y., W. Wang, N. Dong, J. Lou, D.K. Srinivasan, W. Cheng, X. Huang, M. Liu, C. Fang, J. Peng, S. Chen, S. Wu, Z. Liu, L. Dong, Y. Zhou, and Q. Wu. (2012). Role of corin in trophoblast invasion and uterine spiral artery remodelling in pregnancy. Nature 484: 246-250.
Fang, J.D., H.H. Tung, and S.L. Lee. (2019). Mitochondrial localization of St14-encoding transmembrane serine protease is involved in neural stem/progenitor cell bioenergetics through binding to FF-ATP synthase complex. FASEB J. 33: 4327-4340.
Fasano, A. (2011). Zonulin and its regulation of intestinal barrier function: the biological door to inflammation, autoimmunity, and cancer. Physiol. Rev. 91: 151-175.
Fernandez, C., A. Burgos, D. Morales, R. Rosales-Rojas, J. Canelo, A. Vergara-Jaque, G.V. Vieira, R.A.A. da Silva, K.U. Sales, M.J. Conboy, E.J. Bae, K.S. Park, V.A. Torres, M. Garrido, O. Cerda, I.M. Conboy, and M. Cáceres. (2021). TMPRSS11a is a novel age-altered, tissue specific regulator of migration and wound healing. FASEB J. 35: e21597.
Ganesan, R., G.A. Kolumam, S.J. Lin, M.H. Xie, L. Santell, T.D. Wu, R.A. Lazarus, A. Chaudhuri, and D. Kirchhofer. (2011). Proteolytic activation of pro-macrophage-stimulating protein by hepsin. Mol Cancer Res 9: 1175-1186.
Guipponi, M., G. Vuagniaux, M. Wattenhofer, K. Shibuya, M. Vazquez, L. Dougherty, N. Scamuffa, E. Guida, M. Okui, C. Rossier, M. Hancock, K. Buchet, A. Reymond, E. Hummler, P.L. Marzella, J. Kudoh, N. Shimizu, H.S. Scott, S.E. Antonarakis, and B.C. Rossier. (2002). The transmembrane serine protease (TMPRSS3) mutated in deafness DFNB8/10 activates the epithelial sodium channel (ENaC) in vitro. Hum Mol Genet 11: 2829-2836.
He, M., T. Zhou, Y. Niu, W. Feng, X. Gu, W. Xu, S. Zhang, Z. Wang, Y. Zhang, C. Wang, L. Dong, M. Liu, N. Dong, and Q. Wu. (2021). The protease corin regulates electrolyte homeostasis in eccrine sweat glands. PLoS Biol 19: e3001090.
Herter, S., D.E. Piper, W. Aaron, T. Gabriele, G. Cutler, P. Cao, A.S. Bhatt, Y. Choe, C.S. Craik, N. Walker, D. Meininger, T. Hoey, and R.J. Austin. (2005). Hepatocyte growth factor is a preferred in vitro substrate for human hepsin, a membrane-anchored serine protease implicated in prostate and ovarian cancers. Biochem. J. 390: 125-136.
Heurich, A., H. Hofmann-Winkler, S. Gierer, T. Liepold, O. Jahn, and S. Pöhlmann. (2014). TMPRSS2 and ADAM17 cleave ACE2 differentially and only proteolysis by TMPRSS2 augments entry driven by the severe acute respiratory syndrome coronavirus spike protein. J. Virol. 88: 1293-1307.
Icho, S., E. Rujas, K. Muthuraman, J. Tam, H. Liang, S. Landreth, M. Liao, D. Falzarano, J.P. Julien, and R.A. Melnyk. (2022). Dual Inhibition of Vacuolar-ATPase and TMPRSS2 Is Required for Complete Blockade of SARS-CoV-2 Entry into Cells. Antimicrob. Agents Chemother. 66: e0043922.
Jiang, J., S. Wu, W. Wang, S. Chen, J. Peng, X. Zhang, and Q. Wu. (2011). Ectodomain shedding and autocleavage of the cardiac membrane protease corin. J. Biol. Chem. 286: 10066-10072.
Lunger, L., M. Retz, M. Bandur, M. Souchay, E. Vitzthum, M. Jäger, G. Weirich, T. Schuster, M. Autenrieth, H. Kübler, T. Maurer, M. Thalgott, K. Herkommer, F. Koll, J.E. Gschwend, R. Nawroth, and M.M. Heck. (2020). KLK3 and TMPRSS2 for molecular lymph-node staging in prostate cancer patients undergoing radical prostatectomy. Prostate Cancer Prostatic Dis. [Epub: Ahead of Print]
Malik, J.R., A. Acharya, S.N. Avedissian, S.N. Byrareddy, C.V. Fletcher, A.T. Podany, and S.R. Dyavar. (2023). ACE-2, TMPRSS2, and Neuropilin-1 Receptor Expression on Human Brain Astrocytes and Pericytes and SARS-CoV-2 Infection Kinetics. Int J Mol Sci 24:.
Martin, C.E., A.S. Murray, K.E. Sala-Hamrick, J.R. Mackinder, E.C. Harrison, J.G. Lundgren, F.A. Varela, and K. List. (2021). Posttranslational modifications of serine protease TMPRSS13 regulate zymogen activation, proteolytic activity, and cell surface localization. J. Biol. Chem. 297: 101227.
Okumura, Y., M. Nishikawa, P. Cui, M. Shiota, Y. Nakamura, M. Adachi, K. Kitamura, K. Tomita, and H. Kido. (2013). Cloning and characterization of a transmembrane-type serine protease from rat kidney, a new sodium channel activator. Biol Chem 384: 1483-1495.
Peng, J., J. Jiang, W. Wang, X. Qi, X.L. Sun, and Q. Wu. (2011). Glycosylation and processing of pro-B-type natriuretic peptide in cardiomyocytes. Biochem. Biophys. Res. Commun. 411: 593-598.
Serra, G., L. Memo, P. Cavicchioli, M. Cutrone, M. Giuffrè, M.L. La Torre, I.A.M. Schierz, and G. Corsello. (2022). Novel mutations of the ABCA12, KRT1 and ST14 genes in three unrelated newborns showing congenital ichthyosis. Ital J Pediatr 48: 145.
Sun, S., L. Wang, S. Zhang, C. Zhang, Y. Chen, Q. Wu, and N. Dong. (2020). N-glycan in the scavenger receptor cysteine-rich domain of hepsin promotes intracellular trafficking and cell surface expression. Int J Biol Macromol 161: 818-827.
Sure, F., M. Bertog, S. Afonso, A. Diakov, R. Rinke, M.G. Madej, S. Wittmann, T. Gramberg, C. Korbmacher, and A.V. Ilyaskin. (2022). Transmembrane serine protease 2 (TMPRSS2) proteolytically activates the epithelial sodium channel (ENaC) by cleaving the channel''s γ-subunit. J. Biol. Chem. 102004. [Epub: Ahead of Print]
Tang, P.C., A.L. Alex, J. Nie, J. Lee, A.A. Roth, K.T. Booth, K.R. Koehler, E. Hashino, and R.F. Nelson. (2019). Defective Tmprss3-Associated Hair Cell Degeneration in Inner Ear Organoids. Stem Cell Reports 13: 147-162.
Torres-Rosado, A., K.S. O''Shea, A. Tsuji, S.H. Chou, and K. Kurachi. (1993). Hepsin, a putative cell-surface serine protease, is required for mammalian cell growth. Proc. Natl. Acad. Sci. USA 90: 7181-7185.
Weiss, J., G. Bajraktari-Sylejmani, and W.E. Haefeli. (2021). Low risk of the TMPRSS2 inhibitor camostat mesylate and its metabolite GBPA to act as perpetrators of drug-drug interactions. Chem Biol Interact 338: 109428.
Wong, S.H., Y.C. Yen, S.Y. Li, and J.J. Yang. (2020). Novel Mutations in the TMPRSS3 Gene may Contribute to Taiwanese Patients with Nonsyndromic Hearing Loss. Int J Mol Sci 21:.
Yan, W., F. Wu, J. Morser, and Q. Wu. (2000). Corin, a transmembrane cardiac serine protease, acts as a pro-atrial natriuretic peptide-converting enzyme. Proc. Natl. Acad. Sci. USA 97: 8525-8529.
Yang, R., L. Liu, D. Jiang, L. Liu, H. Yang, H. Xu, M. Qin, P. Wang, J. Gu, and Y. Xing. (2023). Identification of Potential TMPRSS2 Inhibitors for COVID-19 Treatment in Chinese Medicine by Computational Approaches and Surface Plasmon Resonance Technology. J Chem Inf Model 63: 3005-3017.
Zengil, S. and E. Laloğlu. (2023). Evaluation of Serum Zonulin and Occludin Levels in Bipolar Disorder. Psychiatry Investig 20: 382-389.
Zhang, C., Y. Zhang, S. Zhang, Z. Wang, S. Sun, M. Liu, Y. Chen, N. Dong, and Q. Wu. (2020). Intracellular autoactivation of TMPRSS11A, an airway epithelial transmembrane serine protease. J. Biol. Chem. 295: 12686-12696.
Zhang, Z.W., B. Pang, Y.C. Chen, and A.Q. Peng. (2019). TMPRSS3 regulates cell viability and apoptosis processes of HEI-OC1 cells via regulation of the circ-Slc4a2, miR-182 and Akt cascade. J Gene Med 21: e3118.